MNXR170846: ATP:3-oxoisoapionate 4-phosphotransferase

Reaction: 3-oxoisoapionate + ATP = H(+) + ADP + 3-oxoisoapionate 4-phosphate
Mass and charge balanced.
EC numbers: 2.7.1.231 (3-oxoisoapionate kinase)

The same reaction in each source database:
- KEGG R12616 (ATP:3-oxoisoapionate 4-phosphotransferase): ATP + 3-Oxoisoapionate <=> ADP + 3-Oxoisoapionate 4-phosphate
- MetaCyc RXN-20934: 3-oxoisoapionate + ATP => 3-oxoisoapionate 4-phosphate + ADP + H+
- Rhea 57068: 3-oxoisoapionate + ATP = 3-oxoisoapionate 4-phosphate + ADP + H(+)
